MNXR163118: Transport of Tetradecanoyl Carnitine, Sodium Symport

Reaction: Na(+) [side 1] + O-tetradecanoyl-(R)-carnitine [side 1] = Na(+) [side 2] + O-tetradecanoyl-(R)-carnitine [side 2]
Mass and charge balanced. Transport between compartments.
Compounds:
- Na(+) (MNXM27; chebi:29101), Na, charge 1, SMILES [Na+]
- O-tetradecanoyl-(R)-carnitine (MNXM83844; chebi:84634), C21H41NO4, charge 0, SMILES CCCCCCCCCCCCCC(=O)O[C@H](CC(=O)[O-])C[N+](C)(C)C

The same reaction in each source database:
- BiGG TTDCRNNAt (Transport of Tetradecanoyl Carnitine, Sodium Symport): Sodium [extracellular] + Tetradecanoyl carnitine [extracellular] = Sodium [cytosol] + Tetradecanoyl carnitine [cytosol]
- VMH TTDCRNNAt: Sodium [cytosol] + tetradecanoyl carnitine [cytosol] => Sodium [extracellular] + tetradecanoyl carnitine [extracellular]
